PLCB3, phospholipase C, beta 3 (phosphatidylinositol-specific) (Homo sapiens)

Lipid-related gene in the LIPID MAPS Proteome Database (LMP002106). Gene ID 5331. UniProt Q01970.

Synonyms: -
Map Location: 11q13
EC Number: 3.1.4.11
Summary: This gene encodes a member of the phosphoinositide phospholipase C beta enzyme family that catalyze the production of the secondary messengers diacylglycerol and inositol 1,4,5-triphosphate from phosphatidylinositol in G-protein-linked receptor-mediated signal transduction. Alternative splicing results in multiple transcript variants.[provided by RefSeq, May 2010]
Catalytic Activity: 1-phosphatidyl-1D-myo-inositol 4,5- bisphosphate + H(2)O = 1D-myo-inositol 1,4,5-trisphosphate + diacylglycerol.
Cofactor: Name=Ca(2+); Xref=ChEBI
Function: The production of the second messenger molecules diacylglycerol (DAG) and inositol 1,4,5-trisphosphate (IP3) is mediated by activated phosphatidylinositol-specific phospholipase C enzymes.
Similarity: Contains 1 C2 domain. {ECO
Similarity: Contains 1 PI-PLC X-box domain. {ECO
Similarity: Contains 1 PI-PLC Y-box domain. {ECO
Subcellular Location: Membrane; Peripheral membrane protein.
Subunit: Interacts with SHANK2 (By similarity). Interacts with LPAR2.
KEGG pathways: Inflammatory mediator regulation of TRP channels; Oxytocin signaling pathway; Platelet activation; cGMP-PKG signaling pathway
GO function: calcium ion binding (IEA); calmodulin binding (IPI); phosphatidylinositol phospholipase C activity (IEA); phospholipase C activity (TAS); signal transducer activity (IEA)
GO process: inositol phosphate metabolic process (TAS); intracellular signal transduction (IEA); lipid catabolic process (IEA); regulation of systemic arterial blood pressure (IDA); small molecule metabolic process (TAS); synaptic transmission (TAS)
GO component: cytosol (TAS); membrane (IEA); nucleus (IDA); protein complex (IDA)
Domains: 1-phosphatidylinositol 4,5-bisphosphate phosphodiesterase beta-3; C2 domain; EF-hand domain pair; PLC-beta, C-terminal; PLC-like phosphodiesterase, TIM beta/alpha-barrel domain; Phosphatidylinositol-4, 5-bisphosphate phosphodiesterase beta; Phosphatidylinositol-4, 5-bisphosphate phosphodiesterase beta, conserved site; Phosphoinositide phospholipase C family; Phospholipase C, phosphatidylinositol-specific , X domain; Phospholipase C, phosphatidylinositol-specific, Y domain; Phospholipase C, phosphoinositol-specific, EF-hand-like; Pleckstrin homology-like domain